Organism: Homo sapiens

Receptors in cell-cell communication lists:
PTGER3 (Prostaglandin E2 receptor EP3 subtype): listed by NicheNet v1; predicted

Ligand: CMTM4
Protein name: CKLF-like MARVEL transmembrane domain-containing protein 4